3H,5H-pyrimido[1,2-alpha]purin-6,10-dione + O2 + H2O = 1H,3H,5H-pyrimido[1,2-alpha]purin-2,6,10-trione + H2O2
Rhea reaction RHEA:83659

Participants:
- 3H,5H-pyrimido[1,2-alpha]purin-6,10-dione [3H,5H-pyrimido[1,2-α]purin-6,10-dione]: CHEBI:233251; formula C8H5N5O2, charge 0; SMILES O=c1ccn2c(=O)c3nc[nH]c3nc2[nH]1
- O2 [dioxygen]: CHEBI:15379; formula O2, charge 0; SMILES O=O
- H2O [water]: CHEBI:15377; formula H2O, charge 0; SMILES O
- 1H,3H,5H-pyrimido[1,2-alpha]purin-2,6,10-trione [1H,3H,5H-pyrimido[1,2-α]purin-2,6,10-trione]: CHEBI:233252; formula C8H5N5O3, charge 0; SMILES O=c1ccn2c(=O)c3[nH]c(=O)[nH]c3nc2[nH]1
- H2O2 [hydrogen peroxide]: CHEBI:16240; formula H2O2, charge 0; SMILES OO
Reaction SMILES (left to right): O=C1C=CN2C(=O)C3=C(/N=C\2N1)NC=N3.O=O.[H]O[H]>>O=C1C=CN2C(=O)C3=C(/N=C\2N1)NC(=O)N3.[H]OO[H]
Status: approved, chemically balanced.

Literature: PMID:17311424
